A KEGG ortholog group

The ortholog described above: prothymosin alpha
KEGG ortholog K13784
Symbol: PTMA

Genes in model organisms
Homo sapiens (human): PTMA
Mus musculus (house mouse): Ptma
